Organism: Aspergillus oryzae (strain ATCC 42149 / RIB 40) (Yellow koji mold)

Sub-pathway: D-glyceraldehyde 3-phosphate and glycerone phosphate from D-glucose
Step 2 of 4: Glucose-6-phosphate isomerase, gene pgiA, UniProt Q9HGZ2, EC 5.3.1.9, 5.1.3.-
  alpha-D-glucose 6-phosphate <=> beta-D-fructose 6-phosphate [RHEA:11816]
  alpha-D-glucose 6-phosphate <=> beta-D-glucose 6-phosphate [RHEA:16249]
  alpha-D-fructose 6-phosphate <=> beta-D-fructose 6-phosphate [RHEA:85579]
  alpha-D-mannose 6-phosphate <=> beta-D-mannose 6-phosphate [RHEA:85583]
  D-glucose 6-phosphate <=> D-mannose 6-phosphate [RHEA:85575]
  Location: Cytoplasm, cytosol
  Function: Isomerase that catalyzes the conversion of alpha-D-glucose-6-phosphate to beta-D-fructose-6-phosphate, the second step in glycolysis, and the reverse reaction in gluconeogenesis, within the cytoplasm (By similarity). Also shows C2-epimerase activity, interconverting D-glucose-6-phosphate (G6P) and D-mannose-6-phosphate (M6P) (By similarity). Also displays anomerase activity, interconverting alpha and beta-anomeric forms of G6P, D-fructose-6-phosphate and M6P (By similarity).
  Evidence for the pathway: curator inference
Step 3 of 4: ATP-dependent 6-phosphofructokinase 1, gene pfkA, UniProt Q9HGZ1, EC 2.7.1.11
  beta-D-fructose 6-phosphate + ATP = beta-D-fructose 1,6-bisphosphate + ADP + H(+) [RHEA:16109]
  Cofactors: Mg(2+)
  Regulation: Allosterically activated by ADP, AMP, or fructose 2,6-bisphosphate, and allosterically inhibited by ATP or citrate.
  Location: Cytoplasm
  Evidence for the pathway: by sequence model
Step 3 of 4: ATP-dependent 6-phosphofructokinase 2, gene pfkB, UniProt Q9HGZ0, EC 2.7.1.11
  beta-D-fructose 6-phosphate + ATP = beta-D-fructose 1,6-bisphosphate + ADP + H(+) [RHEA:16109]
  Cofactors: Mg(2+)
  Regulation: Allosterically activated by ADP, AMP, or fructose 2,6-bisphosphate, and allosterically inhibited by ATP or citrate.
  Location: Cytoplasm
  Function: Catalyzes the phosphorylation of D-fructose 6-phosphate to fructose 1,6-bisphosphate by ATP, the first committing step of glycolysis.
  Evidence for the pathway: by sequence model
Step 4 of 4: Fructose-bisphosphate aldolase, gene fbaA, UniProt Q9HGY9, EC 4.1.2.13
  beta-D-fructose 1,6-bisphosphate = D-glyceraldehyde 3-phosphate + dihydroxyacetone phosphate [RHEA:14729]
  Cofactors: Zn(2+)

Sub-pathway: D-glyceraldehyde 3-phosphate from glycerone phosphate
Step 1 of 1: Triosephosphate isomerase, gene tpiA, UniProt Q9HGY8, EC 5.3.1.1
  D-glyceraldehyde 3-phosphate = dihydroxyacetone phosphate [RHEA:18585]

Sub-pathway: pyruvate from D-glyceraldehyde 3-phosphate
Step 1 of 5: Glyceraldehyde-3-phosphate dehydrogenase, gene gpdA, UniProt Q9HGY7, EC 1.2.1.12
  D-glyceraldehyde 3-phosphate + phosphate + NAD(+) = (2R)-3-phospho-glyceroyl phosphate + NADH + H(+) [RHEA:10300]
  Location: Cytoplasm
Step 1 of 5: Glyceraldehyde-3-phosphate dehydrogenase B, gene hepG, UniProt Q2U0J7, EC 1.2.1.12
  D-glyceraldehyde 3-phosphate + phosphate + NAD(+) => (2R)-3-phospho-glyceroyl phosphate + NADH + H(+) [RHEA:10300] PMID:30466366
  Evidence for the pathway: by sequence model
Step 2 of 5: Phosphoglycerate kinase, gene pgkA, UniProt P41756, EC 2.7.2.3
  (2R)-3-phosphoglycerate + ATP = (2R)-3-phospho-glyceroyl phosphate + ADP [RHEA:14801]
  Cofactors: Mg(2+)
  Location: Cytoplasm. Mitochondrion
  Evidence for the pathway: by similarity
Step 4 of 5: Enolase, gene enoA, UniProt Q12560, EC 4.2.1.11
  (2R)-2-phosphoglycerate = phosphoenolpyruvate + H2O [RHEA:10164]
  Cofactors: Mg(2+)
  Location: Cytoplasm

Pathway: glycolysis (carbohydrate degradation) in Aspergillus oryzae (strain ATCC 42149 / RIB 40) (Yellow koji mold).
